Relations of Homo sapiens LINC00630 in Comparative Toxicogenomics Database, through Pathway Commons

LINC00630 is affected by acrylamide [PMID 32763439]; aflatoxin B1 [PMID 30157460]; phenylmercury acetate [PMID 26272509]; valproic acid [PMID 25979313, 26272509].